Regulon: glmS regulon
Organism: Oceanobacillus iheyensis HTE831
Source: RegPrecise 3
Regulator type: RNA regulatory element
Size: 1 genes in 1 operons
Method: comparative genomics reconstruction; positions are relative to the first gene's start codon
Biological process: Amino sugar metabolism
Effector: Glucosamine-6-phosphate
Regulator family: RF00234
Regulog: glmS - Bacillales

Regulated operons:
- glmS. Element: TATAATCAAAAGCGC... at -321 (score 129.3). Genes: glmS (OB0235): Glucosamine--fructose-6-phosphate aminotransferase [isomerizing] (EC 2.6.1.16).
